Abcb6 (MGI:MGI:1921354)
GO-CAM causal activity model. Organism: Mus musculus.

Annotated activities:
- Abcb6 has ATP binding [sequence orthology: GO_REF:0000008]
- Abcb6 acts causally upstream of or within transport [sequence orthology: GO_REF:0000008]
Other statements:
- Abcb6 (located in mitochondrial envelope) [sequence orthology: GO_REF:0000008]
- Abcb6 (located in mitochondrion) [high throughput direct assay: PMID 18614015]